Pathway: dUMP biosynthesis
Organism: Bradyrhizobium diazoefficiens (strain JCM 10833 / BCRC 13528 / IAM 13628 / NBRC 14792 / USDA 110)

Class: Pyrimidine metabolism

Sub-pathway: dUMP from dCTP (dUTP route)
Step 2 of 2: Deoxyuridine 5'-triphosphate nucleotidohydrolase, gene dut (bll0758), UniProt O52597, EC 3.6.1.23
  dUTP + H2O = dUMP + diphosphate + H(+) [RHEA:10248]
  Cofactors: Mg(2+)
  Evidence for the pathway: by sequence model
